cis-cyclopropane-methoxy-meroacid-1-ACP (cpd16946) in ModelSEED biochemistry

formula C70H135N2O9PRS, charge -1, mass 1211.0

Formed in:
- S-Adenosyl-L-methionine + cis-37-C58oyl-ACP <=> S-Adenosyl-homocysteine + H+ + cis-cyclopropane-methoxy-meroacid-1-ACP (rxn13444)
Consumed in:
- AMP + 2 H+ + cis-cyclopropane-methoxy-meroacid-1-ACP <=> ACP + cis-cyclopropane-methoxy-meroacid-1-AMP (rxn13465)